Pathway figure: Emerging Roles of Endoplasmic Reticulum Stress in Balancing Immunity and Tolerance in Health and Diseases: Mechanisms and Opportunities
Paper: The Emerging Roles of Endoplasmic Reticulum Stress in Balancing Immunity and Tolerance in Health and Diseases: Mechanisms and Opportunities. Anqi Li, et al. Front Immunol. 2019;10:3154. PMC7026265, F1
Automatic matches of the figure's words to Homo sapiens gene names (unchecked): CNPY2, ATF6, EIF2A, TRAF2, XBP1, ATF4

Caption: General roles of unfolded protein response (UPR) pathways endoplasmic reticulum (ER) stress sensors inositol-requiring enzyme 1 (IRE1), PKR-like ER kinase (PERK), and activating transcription factor 6 (ATF6) deliver ER stress signals from the ER lumen into the cytosol. IRE1 pathway: ER stress induces IRE1 oligomerization and autophosphorylation, then the splicing of XBP1 is triggered by activated IRE1. As a transcription factor, X-box binding proteins 1 (XBP1s) activate UPR-related genes. PERK pathway: The activated PERK phosphorylates eIF2a and further stimulates ATF4, which will regulate its target gene expression. Canopy homolog 2 (CNPY2) could dissociate from Grp78 and then promote PERK autokinase activity. Increased translation of CAAT/enhancer-binding protein homologous protein (CHOP) activates CNPY2 promoter and further elevates CNPY2 expression. ATF6 pathway: ATF6 is cleaved by proteases S1P and S2P to produce ATF6-N. ATF6-N then migrates to the nucleus to initiate the transcription of its target genes. IRE1-XBP1, PERK, and ATF6 pathways, if protracted, can contribute to the development of various diseases. Figure was made with Biorender.
